Relations of Homo sapiens SLC25A22 in Recon X, through Pathway Commons
The pairs below are inferred automatically from reactions and complexes. Any citations are for those, not for the pair itself.

SLC25A22 catalyses a step that follows the step catalysed by ABAT [PMID 7721088, 10407778, 14598172, 15304357]; ACO1 [PMID 8087205, 14598172]; ACO2 [PMID 8087205, 14598172]; ACSS1 [PMID 1286669, 2211729, 14598172]; ACSS2 [PMID 1286669, 2211729, 14598172]; ALDH4A1 [PMID 454616, 2088925, 8621661, 9700195, 14598172, 15663181]; ASNS [PMID 2564390, 2886907, 11897791, 14598172, 15592994, 34679360]; BCAT1 [PMID 6933702, 9165094, 11897791, 14598172, 15592994, 16141215 and 1 more]; BCAT2 [PMID 6933702, 9165094, 14598172]; CAD [PMID 4684686, 8619816, 11897791, 14598172, 15592994, 34679360]; CTPS2 [PMID 10899599, 11897791, 14598172, 15592994, 16179339, 16820675 and 1 more]; FTCD [PMID 7901203, 10773664, 11897791, 12815595, 14598172, 15592994 and 1 more]; GFPT1 [PMID 1460020, 10198162, 11842094, 11897791, 14598172, 15592994 and 2 more]; GFPT2 [PMID 1460020, 10198162, 11842094, 11897791, 14598172, 15592994 and 2 more]; GLUD2 [PMID 3368458, 12324473, 14598172]; GMPS [PMID 7706277, 8089153, 11897791, 14598172, 15592994, 23816837 and 1 more]; GOT1 [PMID 2225456, 2241899, 3346220, 6930651, 7113743, 11897791 and 6 more]; GOT2 [PMID 754189, 1973834, 3346220, 6930651, 14598172, 15189131 and 1 more]; GPT [PMID 11863375, 14598172]; GPT2 [PMID 11863375, 14598172]; HACD1 [PMID 8602861, 8661012, 10395894, 10721716, 14598172, 15489334]; HACD2 [PMID 8602861, 8661012, 10395894, 10721716, 14598172, 15489334]; HIBCH [PMID 1968061, 14598172]; KYAT1 [PMID 8908429, 10559215, 10756023, 13357462, 14598172, 15016471]; NADSYN1 [PMID 11897791, 12547821, 14598172, 15592994, 34679360].
SLC25A22 catalyses a step that follows the step catalysed by NME1 [PMID 1968061, 3511062, 14598172]; NME1-NME2 [PMID 1968061, 3511062, 14598172]; NME2 [PMID 1968061, 3511062, 14598172]; NME3 [PMID 1968061, 3511062, 14598172]; NME4 [PMID 1968061, 3511062, 14598172]; NME5 [PMID 1968061, 3511062, 14598172]; NME6 [PMID 1968061, 3511062, 14598172]; NME7 [PMID 1968061, 3511062, 14598172]; OAT [PMID 9514741, 14598172]; OPLAH [PMID 9516961, 9751079, 11897791, 14598172, 15592994, 34679360]; PKLR [PMID 1968061, 3511062, 14598172]; PKM [PMID 1968061, 3511062, 14598172]; PPAT [PMID 762062, 4348202, 4726295, 8106516, 8380692, 9108165 and 5 more]; SLC1A1 [PMID 11242046, 11897791, 14530974, 14598172, 15592994, 16116111 and 2 more]; SLC1A2 [PMID 11242046, 11897791, 14530974, 14598172, 14730707, 15592994 and 3 more]; SLC1A4 [PMID 11824937, 14502423, 14598172]; SLC1A6 [PMID 11242046, 11897791, 14530974, 14598172, 15592994, 16116111 and 2 more]; SLC1A7 [PMID 11242046, 11897791, 14530974, 14598172, 15592994, 16116111 and 2 more]; SLC25A12 [PMID 14598172]; SLC25A13 [PMID 14598172]; SLC25A20 [PMID 10823827, 14598172]; TAT [PMID 1973834, 11897791, 14598172, 15592994, 16602095, 16640556 and 2 more].
SLC25A22 catalyses a step that precedes the step catalysed by ABAT [PMID 7721088, 10407778, 14598172, 15304357]; ACO1 [PMID 8087205, 14598172]; ACO2 [PMID 8087205, 14598172]; ACSS1 [PMID 1286669, 2211729, 14598172]; ACSS2 [PMID 1286669, 2211729, 14598172]; ALDH18A1 [PMID 10037775, 11897791, 14598172, 15592994, 34679360]; ALDH4A1 [PMID 454616, 2088925, 14598172, 15663181]; BCAT1 [PMID 6933702, 9165094, 14598172]; BCAT2 [PMID 6933702, 9165094, 14598172]; FPGS [PMID 1409616, 8662720, 10777604, 11897791, 14598172, 15592994 and 1 more]; GAD1 [PMID 1924293, 8088791, 14598172]; GAD2 [PMID 1924293, 8088791, 14598172]; GCLC [PMID 14598172]; GCLM [PMID 14598172]; GLUD2 [PMID 3368458, 12324473, 14598172]; GLUL [PMID 14598172]; GOT1 [PMID 2225456, 3346220, 6930651, 7113743, 14598172, 15189131]; GOT2 [PMID 754189, 1973834, 3346220, 4052435, 6930651, 11897791 and 6 more]; GPT [PMID 11863375, 14598172]; GPT2 [PMID 11863375, 14598172]; HIBCH [PMID 1968061, 14598172]; KYAT1 [PMID 8908429, 10559215, 10756023, 14598172]; LGSN [PMID 14598172]; NAGS [PMID 11897791, 12459178, 14598172, 15050968, 15592994, 34679360]; NME1 [PMID 1968061, 3511062, 14598172].
SLC25A22 catalyses a step that precedes the step catalysed by NME1-NME2 [PMID 1968061, 3511062, 14598172]; NME2 [PMID 1968061, 3511062, 14598172]; NME3 [PMID 1968061, 3511062, 14598172]; NME4 [PMID 1968061, 3511062, 14598172]; NME5 [PMID 1968061, 3511062, 14598172]; NME6 [PMID 1968061, 3511062, 14598172]; NME7 [PMID 1968061, 3511062, 14598172]; OAT [PMID 1737786, 6819292, 9514741, 11897791, 14598172, 15592994 and 1 more]; PKLR [PMID 1968061, 3511062, 14598172]; PKM [PMID 1968061, 3511062, 14598172]; PSAT1 [PMID 12633500, 14598172]; SLC17A6 [PMID 11432869, 12811560, 14598172, 15383652]; SLC17A7 [PMID 11432869, 12811560, 14598172, 15383652]; SLC17A8 [PMID 11432869, 12811560, 14598172, 15383652]; SLC25A12 [PMID 14598172]; SLC25A13 [PMID 14598172]; SLC3A2 [PMID 14598172, 14770310]; SLC7A11 [PMID 14598172, 14770310]; TAT [PMID 1973834, 14598172].
SLC25A22 controls transport of the chemical L-glutamate(1-) [PMID 11897791, 14598172, 15592994, 34679360].